Drug: Clomiphene citrate (USP)
KEGG drug D00962
Also called: Clomifene citrate (JP18); Clomid (TN); Serophene (TN)

[Properties]
  Formula: C26H28ClNO. C6H8O7
  Exact mass: 597.2129
  Mol weight: 598.08

[Efficacy]
  Ovulation inducing agent, Gonadotropin stimulant, Estrogen receptor agonist/antagonist

[Targets]
  NR3A (ESR)

[Pathways of the targets]
  Estrogen signaling pathway (hsa04915)

[Interactions]
  Drug interaction

[Class]
  Hormonal agent
  DG01619  Estrogen receptor antagonist/modulator

[Classification]
  Anatomical Therapeutic Chemical (ATC) classification > G GENITO URINARY SYSTEM AND SEX HORMONES > G03 SEX HORMONES AND MODULATORS OF THE GENITAL SYSTEM > G03G GONADOTROPINS AND OTHER OVULATION STIMULANTS > G03GB Ovulation stimulants, synthetic > G03GB02 Clomifene
  USP drug classification > Hormonal Agents, Stimulant/Replacement/Modifying (Sex Hormones/Modifiers) > Selective Estrogen Receptor Modifying Agents > Clomiphene
  USP drug classification > Infertility Agents > Clomiphene
  Therapeutic category of drugs in Japan > 2  Agents affecting individual organs > 24  Hormones > 249  Miscellaneous > 2499  Others
  Drug groups > Hormonal agent > DG01619  Estrogen receptor antagonist/modulator > DG00474  Clomifene
  Target-based classification of drugs > Nuclear receptors > Estrogen like receptors > Estrogen receptor > NR3A (ESR)
  Drugs listed in the Japanese Pharmacopoeia > Chemicals

[Comment]
  Same as: C08161
  Therapeutic category: 2499
  ATC code: G03GB02
  Chemical structure group: DG00474
  Product (DG00474): D00962<JP/US>

[Cross-references]
  CAS: 50-41-9
  PubChem: 7848025
  ChEBI: 3753
  LigandBox: D00962
  NIKKAJI: J231.232H
